Curated chemical-gene interactions, Comparative Toxicogenomics Database
Organism: Homo sapiens

Interactions in context:
- COMT protein results in increased methylation of the compound (PMID 11160877)

Compound: 4-chlorocatechol (MeSH C038861)
